Broussin
KEGG compound C09505
Also called: 7-Hydroxy-4'-methoxyflavan

## Properties
* Formula: C16H16O3
* Exact mass: 256.1099
* Mol weight: 256.30

## Classification
* Lipids > PK  Polyketides > PK12 Flavonoids > PK1202 Flavans, Flavanols and Leucoanthocyanidins
* Phytochemical compounds > Flavonoids > Flavonoids > Flavans

## Cross-references
* CAS: 76045-50-6
* PubChem: 11696
* LIPIDMAPS: LMPK12020232
* KNApSAcK: C00000943
* NIKKAJI: J2.770.069A
